Reaction: (2E,6E)-farnesyl phosphate (MNXM4974) + H2O (WATER) = (2E,6E)-farnesol (MNXM727075) + phosphate (MNXM9)
Mass and charge balanced.
Compounds:
- (2E,6E)-farnesyl phosphate (MNXM4974; chebi:88226), C15H25O4P, charge -2, SMILES CC(C)=CCC/C(C)=C/CC/C(C)=C/COP(=O)([O-])[O-]
- H2O (WATER; mnx:WATER), H2O, charge 0, SMILES [H]O[H]
- (2E,6E)-farnesol (MNXM727075; chebi:16619), C15H26O, charge 0, SMILES CC(C)=CCC/C(C)=C/CC/C(C)=C/CO
- phosphate (MNXM9; chebi:43474), HO4P, charge -2, SMILES [H]OP(=O)([O-])[O-]

The same reaction in each source database:
- MetaCyc: (2E,6E)-farnesyl phosphate + H2O => (2E,6E)-farnesol + phosphate
- Rhea: (2E,6E)-farnesyl phosphate + H2O = (2E,6E)-farnesol + phosphate
- ModelSEED: H2O + trans,trans-Farnesyl phosphate = Phosphate + 2-trans,6-trans-Farnesol

Names: farnesyl monophosphate phosphatase; RXN-11777.c
EC numbers: 3.1.3; 3.1.3.-
Source identifiers: MetaCyc RXN-11777, Rhea 48132, ModelSEED rxn22131
MetaNetX MNXR117148
